Regulated entity: EEF1A1P5
Type: protein
Organism: Homo sapiens
Identifier: Q5VTE0
Protein name: Putative elongation factor 1-alpha-like 3

Curated causal relations that act on it:
- EEF1B complex (complex: EEF1B2, EEF1G, EEF1D) up-regulates the activity of EEF1A1P5 as a guanine nucleotide exchange factor.
  Evidence (PMID 23699257; Homo sapiens): During protein synthesis, eEF1A binds to and delivers aminoacylated tRNAs (aa-tRNAs) to the elongating ribosome (Fig. 1). GTP bound to eEF1A is hydrolyzed upon codon-anticodon match between an aa-tRNA in the A site of the ribosome and mRNA bound to the ribosome. An inactive eEF1A-GDP moiety leaves the ribosome and must be recycled to eEF1A-GTP before binding another aa-tRNA. This GTP exchange process is the function of the nucleotide exchange factor eEF1B complex, which exchanges GDP for GTP to regenerate active eEF1A.